# yybE to yybC operon

Organism: Bacillus subtilis 168
Source: SubtiWiki

Genes in order:
1. yybE (BSU_40670): transcriptional regulator (LysR family)
2. yybD (BSU_40680): unknown
3. yybC (BSU_40690): unknown
